# Ichthyosis Congenita II
Organism: Homo sapiens
Source: DisGeNet, disease

Members (9):
ABCA12, ALOX12B, ALOXE3, CYP4F22, LIPN, NIPAL4, SDR9C7, SULT2B1, TGM1